AMP biosynthesis via salvage pathway in Stutzerimonas stutzeri (Pseudomonas stutzeri)

Class: Purine metabolism

Sub-pathway: AMP from adenine
Step 1 of 1: Adenine phosphoribosyltransferase, gene apt, UniProt P47202, EC 2.4.2.7
  AMP + diphosphate = 5-phospho-alpha-D-ribose 1-diphosphate + adenine [RHEA:16609]
  Location: Cytoplasm
  Evidence for the pathway: by sequence model
